L-GAP (cpd27362) in ModelSEED biochemistry

formula C3H5O6P, charge -2, mass 170.0; SMILES O=C[C@@H](O)COP(=O)([O-])[O-]; InChIKey LXJXRIRHZLFYRP-GSVOUGTGSA-L

Synonyms: L-glyceraldehyde 3-phosphate; L-glyceraldehyde-3-phosphate

MetaCyc L-GLYCERALDEHYDE-3-PHOSPHATE

Formed in:
- NADP + Glycerol-3-phosphate <=> NADPH + H+ + L-GAP (rxn26338, EC 1.1.1.-)
- Phosphate [inside] + L-GAP [outside] <=> Phosphate [outside] + L-GAP [inside] (rxn43007)
- L-GAP [outside] <=> L-GAP [inside] (rxn44720)
Consumed in:
- H2O + L-GAP => Phosphate + L-Glycerose (rxn40511, EC 3.1.3.-)